Metabolic diagram of the main central carbon metabolism including the XR and PHB pathway steps
Anaerobic poly-3-d-hydroxybutyrate production from xylose in recombinant Saccharomyces cerevisiae using a NADH-dependent acetoacetyl-CoA reductase. Alejandro Muñoz de las Heras, et al. Microb Cell Fact. 2016;15:197. PMC5116212, F2

Metabolic diagram of the main central carbon metabolism including the XR and PHB pathway steps. XR xylose reductase, NADH nicotinamide adenine dinucleotide, NADPH nicotinamide adenine dinucleotide phosphate, ATP adenosine triphosphate, AMP adenine monophosphate, TCA tricarboxylic acid cycle, PHB poly-3-D-hydroxybutyrate, AAR acetoacetyl-CoA reductase, Ac-CoA acetyl coenzyme A, G3P glyceraldehyde 3-phosphate, PPP pentose phosphate pathway

Automatic matches of the figure's words to Homo sapiens gene names (unchecked): MFAP1
